Organism: Legionella pneumophila (strain Paris)

Member: tRNA-cytidine(32) 2-sulfurtransferase, gene ttcA (lpp0753), UniProt Q5X752, EC 2.8.1.-
  cytidine(32) in tRNA + S-sulfanyl-L-cysteinyl-[cysteine desulfurase] + AH2 + ATP => 2-thiocytidine(32) in tRNA + L-cysteinyl-[cysteine desulfurase] + A + AMP + diphosphate + H(+) [RHEA:57048]
  Cofactors: Mg(2+), [4Fe-4S] cluster
  Location: Cytoplasm
  Function: Catalyzes the ATP-dependent 2-thiolation of cytidine in position 32 of tRNA, to form 2-thiocytidine (s(2)C32). The sulfur atoms are provided by the cysteine/cysteine desulfurase (IscS) system.
  Evidence for the pathway: by sequence model

Pathway: tRNA modification in Legionella pneumophila (strain Paris).
